Schematic diagram describes the differential phosphorylation status of NRT1.1.1T101 at plasma membrane (PM) in the Arabidopsis root, modified by
Nitrate Signaling, Functions, and Regulation of Root System Architecture: Insights from Arabidopsis thaliana. Muhammad Asim, et al. Genes (Basel). 2020 Jun;11(6):633. PMC7348705, F2

The schematic diagram describes the differential phosphorylation status of NRT1.1.1T101 at plasma membrane (PM) in the Arabidopsis root, modified by []. The layout represents the two binding sites’ low affinity (LA) and high affinity (HA) of T101A. The T101A mutant at the LA binding site follows the NRT1.1-ANR1 signaling pathway upon prolonged exposure to the NO3− under low-nitrate conditions, resulting in LR elongation. This is a nonphosphorylated form of NRT1.1-induced signaling that promotes LRs. In the inserted graph, the grey line represents the weak upregulation of NRT2.1 under low nitrate, and the blue line represents the strong upregulation of NRT2.1 under high nitrate. The graphs on the left and right represent the NRT2.1 induction; see text for more details.
